A compound

## Properties
  Formula: C17H33N6O7P
  Exact mass: 464.2148
  Mol weight: 464.45

## Reactions
  Phosphonoacetaldehyde <=> this compound (R08885)

## Pathways
  Phosphonate and phosphinate metabolism (map00440)

The compound described above: Rhizocticin C
KEGG compound C17960

## Cross-references
  PubChem: 96024180
  NIKKAJI: J2.713.869A
